methionyl glutamyl tRNA synthetase complex
Organism: Saccharomyces cerevisiae S288C
Source: CYC2008 curated catalogue

Subunits:
ARC1
GUS1
MES1

Method: Affinity Capture-Western
References: PMID 9659920